MNXR120462: reaction in the MetaNetX namespace

Reaction: diphosphate (MNXM11) + a (2E)-2-[(2E)-2-azanidyl-3-sulfanylprop-2-enamido]-3-[HlmE non-ribosomal peptide synthetase] (MNXM164414) + a reduced two electron carrier (MNXM36) + AMP (MNXM728294) = a (2E)-2-amino-3-sulfanylprop-2-enoyl-[HlmE non-ribosomal peptide synthetase] (MNXM164415) + ATP (MNXM3) + L-cysteine (MNXM738068) + Acceptor (MNXM8975)
Not balanced or not checked.
Compounds:
- diphosphate (MNXM11; chebi:33019), HO7P2, charge -3, SMILES [H]OP(=O)([O-])OP(=O)([O-])[O-]
- a (2E)-2-[(2E)-2-azanidyl-3-sulfanylprop-2-enamido]-3-[HlmE non-ribosomal peptide synthetase] (MNXM164414; metacycM:Cys-Cys-HlmE), C20H32N5O10PS3*2, charge 0, SMILES [*]N[C@@H](COP(=O)([O-])OCC(C)(C)[C@@H](O)C(=O)NCCC(=O)NCCSC(=O)/C(=C\S)NC(=O)/C([NH3+])=C\S)C([*])=O
- a reduced two electron carrier (MNXM36; metacycM:Donor-H2), H4*, charge 0, SMILES [H][*]([H])([H])[H]
- AMP (MNXM728294; chebi:456215), C10H12N5O7P, charge -2, SMILES NC1=NC=NC2=C1N=CN2[C@@H]1O[C@H](COP(=O)([O-])[O-])[C@@H](O)[C@H]1O
- a (2E)-2-amino-3-sulfanylprop-2-enoyl-[HlmE non-ribosomal peptide synthetase] (MNXM164415; metacycM:2-Amino-3-sulfanylprop-2-enoate-HlmE), C17H29N4O9PS2*2, charge 0, SMILES [*]N[C@@H](COP(=O)([O-])OCC(C)(C)[C@@H](O)C(=O)NCCC(=O)NCCSC(=O)/C([NH3+])=C\S)C([*])=O
- ATP (MNXM3; chebi:30616), C10H12N5O13P3, charge -4, SMILES NC1=NC=NC2=C1N=CN2[C@@H]1O[C@H](COP(=O)([O-])OP(=O)([O-])OP(=O)([O-])[O-])[C@@H](O)[C@H]1O
- L-cysteine (MNXM738068; chebi:35235), C3H7NO2S, charge 0, SMILES [NH3+][C@@H](CS)C(=O)[O-]
- Acceptor (MNXM8975; keggC:C00028)
EC numbers: 6.3.2

The same reaction in each source database:
- MetaCyc RXN-16876: a (2E)-2-amino-3-sulfanylprop-2-enoyl-[HlmE non-ribosomal peptide synthetase] + L-cysteine + an oxidized electron carrier + ATP => a (2E)-2-[(2E)-2-azanidyl-3-sulfanylprop-2-enamido]-3-[HlmE non-ribosomal peptide synthetase] + a reduced two electron carrier + AMP + diphosphate + H+
- ModelSEED rxn42521: ATP + L-Cysteine + Acceptor + 2-Amino-3-sulfanylprop-2-enoate-HlmE = PPi + AMP + H+ + Donor-H2 + Cys-Cys-HlmE
